Curated chemical-gene interactions, Comparative Toxicogenomics Database
Organism: organism not stated

The compound results in increased activity of protein:
- NFE2L2 (PMID 23570914)

Interactions in context:
- TYR protein results in increased activity of the compound (PMID 20685355)
- [TYR protein results in increased oxidation of the compound] which results in decreased abundance of Glutathione (PMID 20685355)

Effects on cell and tissue processes:
- the compound inhibits the reaction [TTR protein results in increased amyloid fibril formation] (PMID 25595224)

Compound: caffeic acid phenethyl ester (MeSH C055494)
